Vascular smooth muscle cells in the development of aortic aneurysms and dissections
The role of vascular smooth muscle cells in the development of aortic aneurysms and dissections. Karlijn B. Rombouts, et al. Eur J Clin Invest. 2022 Apr;52(4):e13697. PMC9285394, F6

Overview of the contractile apparatus in vSMC and mutations affecting vSMC functions causing TAAD formation. The contraction of vSMC is initiated by Ca2+ influx, binding to calmodulin. This Ca2+/Calmodulin complex binds to myosin light chain kinase, which phosphorylates the myosin filaments and results in contraction. Decrease in the Ca2+ concentration within in the cell inactivates myosin light chain kinase and de‐phosphorylation of the myosin filaments, controlled by type I cGMP‐dependent protein kinase, results in vSMC relaxation. Mutations in genes encoding for vSMC contractile apparatus proteins (indicated in red) result in reduced force generation. Mutations in genes encoding for the large glycoprotein fibrillin‐1 (indicated in red) affect the structure of microfibrils and result in increased active TGF‐β levels. Mutations in the TGF‐β signalling pathway and downstream proteins (indicated in red) can also contribute to TAAD formation by affecting transcription. Abbreviations: Ca2+, calcium ion; P, phosphate; TAAD, thoracic aortic aneurysm and dissection; TGFBR, transforming growth factor β receptor; TGF‐β, transforming growth factor β; vSMC, vascular smooth muscle cell. Elements were modified from Servier Medical Art, licensed under a Creative Common Attribution 3.0 Generic License. https://smart.servier.com/; https://creativecommons.org/licenses/by/3.0/

Automatic matches of the figure's words to Homo sapiens gene names (unchecked): FBN1, SMAD2, SMAD3, TGFBR1, TGFBR2, PRKG1, SMAD4, MYLK, ACTA2
Automatic matches of the figure's words to Mus musculus gene names (unchecked): Fbn1, Smad2, Smad3, Tgfbr1, Tgfbr2, Prkg1, Smad4, Mylk, Acta2, Myh11
